MNXR170671: reaction in the MetaNetX namespace

Reaction: sn-glycerol 3-phosphocholine (MNXM1369256) + 1-(9Z-octadecenoyl)-sn-glycero-3-phosphoethanolamine (MNXM32955) = (9Z-octadecenoyl)-sn-glycero-3-phosphocholine (MNXM145537) + sn-glycero-3-phosphoethanolamine (MNXM734941)
Not balanced or not checked.
Compounds:
- sn-glycerol 3-phosphocholine (MNXM1369256; chebi:16870), C8H20NO6P, charge 0, SMILES C[N+](C)(C)CCOP(=O)([O-])OC[C@H](O)CO
- 1-(9Z-octadecenoyl)-sn-glycero-3-phosphoethanolamine (MNXM32955; chebi:74971), C23H46NO7P, charge 0, SMILES CCCCCCCC/C=C\CCCCCCCC(=O)OC[C@@H](O)COP(=O)([O-])OCC[NH3+]
- (9Z-octadecenoyl)-sn-glycero-3-phosphocholine (MNXM145537; chebi:76083), C8H18NO6P*2, charge 0, SMILES [*]OC[C@H](COP(=O)([O-])OCC[N+](C)(C)C)O[*]
- sn-glycero-3-phosphoethanolamine (MNXM734941; chebi:143890), C5H14NO6P, charge 0, SMILES [NH3+]CCOP(=O)([O-])OC[C@H](O)CO

The same reaction in each source database:
- Rhea 56236: 1-(9Z-octadecenoyl)-sn-glycero-3-phosphoethanolamine + sn-glycerol 3-phosphocholine = (9Z-octadecenoyl)-sn-glycero-3-phosphocholine + sn-glycero-3-phosphoethanolamine
